# citramalate CoA-transferase
EC 2.8.3.11
Class: Transferases > Transferring sulfur-containing groups > CoA-transferases
Systematic name: acetyl-CoA:citramalate CoA-transferase

Reaction
  acetyl-CoA + citramalate = acetate + (3S)-citramalyl-CoA

Reactions in KEGG
  Acetyl-CoA + Citramalate <=> Acetate + (3S)-Citramalyl-CoA (R02955)
  Acetyl-CoA + (S)-2-Methylmalate <=> Acetate + (3S)-Citramalyl-CoA (R03153)

Substrates
  acetyl-CoA; citramalate

Products
  acetate; (3S)-citramalyl-CoA

Pathways
  C5-Branched dibasic acid metabolism (map00660)
  Metabolic pathways (map01100)

Comment
  The enzyme is a component of EC 4.1.3.22 citramalate lyase. Also catalyses the transfer of thioacyl carrier protein from its acetyl thioester to citramalate.

History
  EC 2.8.3.11 created 1984

References
  Dimroth P et al. Isolation and function of the subunits of citramalate lyase and formation of hybrids with the subunits of citrate lyase. Eur J Biochem 80:469-77 (1977) PMID:923590
